TGFB as a Key Modulator of Astrocyte Reactivity: Disease Relevance and Therapeutic Implications
TGF-β as a Key Modulator of Astrocyte Reactivity: Disease Relevance and Therapeutic Implications. Jian Luo. Biomedicines. 2022 May;10(5):1206. PMC9138510, F1

TGF-β activation and the canonical, SMAD-dependent signaling pathway. TGF-β is produced in a latent form as part of a latent complex tethered to ECM. The latent complex consists of mature dimeric TGF-β, associated with latency-associated peptide (black color) and a latent TGF-β-binding protein (magenta color). Latent TGF-β can be activated and released from the complex by integrins, proteases, TSP-1, and ROS. Active TGF-β binds to its receptors and initiates Smad signaling to exert its biological effects. The activities of TGF-β signaling can be modulated through (1) TGF-β translation and production, (2) TGF-β activation, (3) TGF-β neutralization using recombinant antibodies, (4) synthetic molecules that inhibit the phosphorylation of the TGFBR and SMAD, and (5) targeting downstream effectors. The red boxes show inhibitors and their action sites mentioned in this review.

Candidate Homo sapiens genes, from OCR of the figure and alias matching: SMAD7, TGFBR2, SMAD2, SMAD3, TF, TGFBR1, SMAD4
